Biotin biosynthesis in Mycobacterium leprae (strain TN)

Class: Cofactor biosynthesis

Member: 8-amino-7-oxononanoate synthase, gene ML1217, UniProt P45487, EC 2.3.1.47
  6-carboxyhexanoyl-[ACP] + L-alanine + H(+) = (8S)-8-amino-7-oxononanoate + holo-[ACP] + CO2 [RHEA:42288]
  Cofactors: pyridoxal 5'-phosphate

Sub-pathway: 7,8-diaminononanoate from 8-amino-7-oxononanoate (SAM route)
Step 1 of 1: Adenosylmethionine-8-amino-7-oxononanoate aminotransferase, gene bioA (ML1216), UniProt P45488, EC 2.6.1.62
  (8S)-8-amino-7-oxononanoate + S-adenosyl-L-methionine = S-adenosyl-4-methylsulfanyl-2-oxobutanoate + (7R,8S)-7,8-diammoniononanoate [RHEA:16861]
  Cofactors: pyridoxal 5'-phosphate
  Location: Cytoplasm
  Evidence for the pathway: by sequence model

Sub-pathway: biotin from 7,8-diaminononanoate
Step 1 of 2: ATP-dependent dethiobiotin synthetase BioD, gene bioD (ML1218), UniProt P45486, EC 6.3.3.3
  (7R,8S)-7,8-diammoniononanoate + CO2 + ATP = (4R,5S)-dethiobiotin + ADP + phosphate + 3 H(+) [RHEA:15805]
  Cofactors: Mg(2+)
  Location: Cytoplasm
  Function: Catalyzes a mechanistically unusual reaction, the ATP-dependent insertion of CO2 between the N7 and N8 nitrogen atoms of 7,8-diaminopelargonic acid (DAPA, also called 7,8-diammoniononanoate) to form a ureido ring.
  Evidence for the pathway: by sequence model
Step 2 of 2: Biotin synthase, gene bioB (ML1220), UniProt P46715, EC 2.8.1.6
  (4R,5S)-dethiobiotin + (sulfur carrier)-SH + 2 reduced [2Fe-2S]-[ferredoxin] + 2 S-adenosyl-L-methionine = (sulfur carrier)-H + biotin + 2 5'-deoxyadenosine + 2 L-methionine + 2 oxidized [2Fe-2S]-[ferredoxin] [RHEA:22060]
  Cofactors: [4Fe-4S] cluster, [2Fe-2S] cluster
  Function: Catalyzes the conversion of dethiobiotin (DTB) to biotin by the insertion of a sulfur atom into dethiobiotin via a radical-based mechanism.
  Evidence for the pathway: by sequence model
